One subsystem of Recon3D, a genome-scale metabolic model of Homo sapiens: 76 reactions and 11 genes.

reaction | equation | compartment | EC | gene rule | PMID
Alpha-fucosidase, lysosomal | H2O + Keratan sulfate I -> L-Fucose + Keratan sulfate I, degradation product 1 | lysosome | - | FUCA1 | -
Glycosylasparaginase, lysosomal | H2O + Keratan sulfate I, degradation product 1 -> Asn X Ser FSLASH Thr l + Keratan sulfate I, degradation product 2 | lysosome | - | AGA | -
Endo-beta-N-acetylglucosaminidase, lysosomal | H2O + Keratan sulfate I, degradation product 2 -> N-Acetyl-D-glucosamine + Keratan sulfate I, degradation product 3 | lysosome | - | - | -
Sialidase, lysosomal | H2O + Keratan sulfate I, degradation product 3 -> N-Acetylneuraminate + Keratan sulfate I, degradation product 4 | lysosome | - | CTSA and GLB1 and GALNS and NEU1 | -
Galactose-6-sulfate sulfatase, lysosomal | H2O + Keratan sulfate I, degradation product 4 <-> H+ + Keratan sulfate I, degradation product 5 + Sulfate | lysosome | - | CTSA and GLB1 and GALNS and NEU1 | -
Beta-galactosidase, lysosomal | 2 H2O + Keratan sulfate I, degradation product 5 -> 2 D-Galactose + Keratan sulfate I, degradation product 6 | lysosome | - | (CTSA and GLB1 and GALNS and NEU1) or (CTSA and GLB1) | -
Beta-N-acetylhexosaminidase A, lysosomal | 3 H2O + Keratan sulfate I, degradation product 6 -> 2 N-Acetyl-D-glucosamine + H+ + Keratan sulfate I, degradation product 8 + Sulfate | lysosome | - | HEXA or (HEXA and HEXB) | -
Beta-galactosidase, lysosomal | H2O + Keratan sulfate I, degradation product 8 -> D-Galactose + Keratan sulfate I, degradation product 9 | lysosome | - | (CTSA and GLB1 and GALNS and NEU1) or (CTSA and GLB1) | -
Beta-N-acetylhexosaminidase A, lysosomal | 2 H2O + Keratan sulfate I, degradation product 9 -> N-Acetyl-D-glucosamine + H+ + Keratan sulfate I, degradation product 11 + Sulfate | lysosome | - | HEXA or (HEXA and HEXB) | -
Beta-galactosidase, lysosomal | H2O + Keratan sulfate I, degradation product 11 -> D-Galactose + Keratan sulfate I, degradation product 12 | lysosome | - | (CTSA and GLB1 and GALNS and NEU1) or (CTSA and GLB1) | -
Beta-N-acetylhexosaminidase A, lysosomal | 2 H2O + Keratan sulfate I, degradation product 12 -> N-Acetyl-D-glucosamine + H+ + Keratan sulfate I, degradation product 14 + Sulfate | lysosome | - | HEXA or (HEXA and HEXB) | -
Beta-galactosidase, lysosomal | H2O + Keratan sulfate I, degradation product 14 -> D-Galactose + Keratan sulfate I, degradation product 15 | lysosome | - | (CTSA and GLB1 and GALNS and NEU1) or (CTSA and GLB1) | -
Beta-N-acetylhexosaminidase A, lysosomal | 2 H2O + Keratan sulfate I, degradation product 15 -> N-Acetyl-D-glucosamine + H+ + Keratan sulfate I, degradation product 17 + Sulfate | lysosome | - | HEXA or (HEXA and HEXB) | -
Beta-galactosidase, lysosomal | H2O + Keratan sulfate I, degradation product 17 -> D-Galactose + Keratan sulfate I, degradation product 18 | lysosome | - | (CTSA and GLB1 and GALNS and NEU1) or (CTSA and GLB1) | -
Beta-N-acetylhexosaminidase A, lysosomal | 2 H2O + Keratan sulfate I, degradation product 18 -> N-Acetyl-D-glucosamine + H+ + Keratan sulfate I, degradation product 20 + Sulfate | lysosome | - | HEXA or (HEXA and HEXB) | -
Beta-galactosidase, lysosomal | H2O + Keratan sulfate I, degradation product 20 -> D-Galactose + Keratan sulfate I, degradation product 21 | lysosome | - | (CTSA and GLB1 and GALNS and NEU1) or (CTSA and GLB1) | -
N-acetylglucosamine-6-sulfatase, lysosomal | H2O + Keratan sulfate I, degradation product 21 <-> H+ + Keratan sulfate I, degradation product 22 + Sulfate | lysosome | - | GNS | -
Beta-N-acetylhexosaminidase, lysosomal | H2O + Keratan sulfate I, degradation product 22 -> N-Acetyl-D-glucosamine + Keratan sulfate I, degradation product 23 | lysosome | - | (HEXA and HEXB) or HEXA or HEXB | -
Beta-galactosidase, lysosomal | H2O + Keratan sulfate I, degradation product 23 -> D-Galactose + Keratan sulfate I, degradation product 24 | lysosome | - | (CTSA and GLB1 and GALNS and NEU1) or (CTSA and GLB1) | -
Beta-N-acetylhexosaminidase A, lysosomal | 2 H2O + Keratan sulfate I, degradation product 24 -> N-Acetyl-D-glucosamine + H+ + Keratan sulfate I, degradation product 26 + Sulfate | lysosome | - | HEXA or (HEXA and HEXB) | -
Beta-galactosidase, lysosomal | H2O + Keratan sulfate I, degradation product 26 -> D-Galactose + Keratan sulfate I, degradation product 27 | lysosome | - | (CTSA and GLB1 and GALNS and NEU1) or (CTSA and GLB1) | -
Beta-N-acetylhexosaminidase A, lysosomal | 2 H2O + Keratan sulfate I, degradation product 27 -> N-Acetyl-D-glucosamine + H+ + Keratan sulfate I, degradation product 29 + Sulfate | lysosome | - | HEXA or (HEXA and HEXB) | -
Beta-galactosidase, lysosomal | H2O + Keratan sulfate I, degradation product 29 -> D-Galactose + Keratan sulfate I, degradation product 30 | lysosome | - | (CTSA and GLB1 and GALNS and NEU1) or (CTSA and GLB1) | -
Beta-N-acetylhexosaminidase A, lysosomal | 2 H2O + Keratan sulfate I, degradation product 30 -> N-Acetyl-D-glucosamine + H+ + Keratan sulfate I, degradation product 32 + Sulfate | lysosome | - | HEXA or (HEXA and HEXB) | -
Beta-galactosidase, lysosomal | H2O + Keratan sulfate I, degradation product 32 -> D-Galactose + Keratan sulfate I, degradation product 33 | lysosome | - | (CTSA and GLB1 and GALNS and NEU1) or (CTSA and GLB1) | -
Beta-N-acetylhexosaminidase A, lysosomal | 2 H2O + Keratan sulfate I, degradation product 33 -> N-Acetyl-D-glucosamine + H+ + Keratan sulfate I, degradation product 35 + Sulfate | lysosome | - | HEXA or (HEXA and HEXB) | -
Beta-galactosidase, lysosomal | H2O + Keratan sulfate I, degradation product 35 -> D-Galactose + Keratan sulfate I, degradation product 36 | lysosome | - | (CTSA and GLB1 and GALNS and NEU1) or (CTSA and GLB1) | -
N-acetylglucosamine-6-sulfatase, lysosomal | H2O + Keratan sulfate I, degradation product 36 <-> H+ + Keratan sulfate I, degradation product 37 + Sulfate | lysosome | - | GNS | -
Beta-N-acetylhexosaminidase, lysosomal | H2O + Keratan sulfate I, degradation product 37 -> N-Acetyl-D-glucosamine + Keratan sulfate I, degradation product 38 | lysosome | - | (HEXA and HEXB) or HEXA or HEXB | -
Beta-galactosidase, lysosomal | H2O + Keratan sulfate I, degradation product 38 -> D-Galactose + Keratan sulfate I, degradation product 39 | lysosome | - | (CTSA and GLB1 and GALNS and NEU1) or (CTSA and GLB1) | -
Beta-N-acetylhexosaminidase, lysosomal | H2O + Keratan sulfate I, degradation product 39 -> N-Acetyl-D-glucosamine + Keratan sulfate I, degradation product 40 | lysosome | - | HEXA or HEXB or (HEXA and HEXB) | -
Beta-galactosidase, lysosomal | H2O + Keratan sulfate I, degradation product 40 -> D-Galactose + Keratan sulfate I, degradation product 41 | lysosome | - | (CTSA and GLB1 and GALNS and NEU1) or (CTSA and GLB1) | -
Beta-N-acetylhexosaminidase, lysosomal | H2O + Keratan sulfate I, degradation product 41 -> N-Acetyl-D-glucosamine + (alpha-D-mannosyl)2-beta-D-mannosyl-N-acetylglucosamine | lysosome | - | (HEXA and HEXB) or HEXA or HEXB | -
N-acetylglucosamine-6-sulfatase, lysosomal | H2O + Keratan sulfate I, degradation product 6 <-> H+ + Keratan sulfate I, degradation product 7 + Sulfate | lysosome | - | GNS | -
Beta-N-acetylhexosaminidase, lysosomal | 2 H2O + Keratan sulfate I, degradation product 7 -> 2 N-Acetyl-D-glucosamine + Keratan sulfate I, degradation product 8 | lysosome | - | HEXA or HEXB or (HEXA and HEXB) | -
N-acetylglucosamine-6-sulfatase, lysosomal | H2O + Keratan sulfate I, degradation product 15 <-> H+ + Keratan sulfate I, degradation product 16 + Sulfate | lysosome | - | GNS | -
Beta-N-acetylhexosaminidase, lysosomal | H2O + Keratan sulfate I, degradation product 16 -> N-Acetyl-D-glucosamine + Keratan sulfate I, degradation product 17 | lysosome | - | HEXA or HEXB or (HEXA and HEXB) | -
N-acetylglucosamine-6-sulfatase, lysosomal | H2O + Keratan sulfate I, degradation product 18 <-> H+ + Keratan sulfate I, degradation product 19 + Sulfate | lysosome | - | GNS | -
Beta-N-acetylhexosaminidase, lysosomal | H2O + Keratan sulfate I, degradation product 19 -> N-Acetyl-D-glucosamine + Keratan sulfate I, degradation product 20 | lysosome | - | (HEXA and HEXB) or HEXA or HEXB | -
N-acetylglucosamine-6-sulfatase, lysosomal | H2O + Keratan sulfate I, degradation product 24 <-> H+ + Keratan sulfate I, degradation product 25 + Sulfate | lysosome | - | GNS | -
Beta-N-acetylhexosaminidase, lysosomal | H2O + Keratan sulfate I, degradation product 25 -> N-Acetyl-D-glucosamine + Keratan sulfate I, degradation product 26 | lysosome | - | (HEXA and HEXB) or HEXA or HEXB | -
N-acetylglucosamine-6-sulfatase, lysosomal | H2O + Keratan sulfate II (core 2-linked), degradation product 6 <-> H+ + Keratan sulfate II (core 2-linked), degradation product 7 + Sulfate | lysosome | - | GNS | -
Beta-N-acetylhexosaminidase, lysosomal | H2O + Keratan sulfate II (core 2-linked), degradation product 7 -> N-Acetyl-D-glucosamine + Keratan sulfate II (core 2-linked), degradation product 8 | lysosome | - | HEXA or HEXB or (HEXA and HEXB) | -
Beta-galactosidase, lysosomal | H2O + Keratan sulfate II (core 2-linked), degradation product 8 -> D-Galactose + Keratan sulfate II (core 2-linked), degradation product 9 | lysosome | - | (CTSA and GLB1 and GALNS and NEU1) or (CTSA and GLB1) | -
Beta-N-acetylhexosaminidase, lysosomal | H2O + Keratan sulfate II (core 2-linked), degradation product 9 -> N-Acetyl-D-glucosamine + F1alpha | lysosome | - | (HEXA and HEXB) or HEXA or HEXB | -
Beta-galactosidase, lysosomal | F1alpha + H2O -> Core6 g + D-Galactose | lysosome | - | (CTSA and GLB1 and GALNS and NEU1) or (CTSA and GLB1) | -
N-acetylglucosaminidase, lysosomal | Core6 g + H2O -> Tn antigen g + N-Acetyl-D-glucosamine | lysosome | - | - | -
Alpha-N-Acetylgalactosaminidase | Tn antigen g + H+ + UDP -> Protein-linked serine residue (glycosaminoglycan attachment site) + UDP-N-acetyl-D-galactosamine | lysosome | - | NAGA | -
N-acetylgalactosaminidase, alpha- | Tn antigen g + H+ + UDP -> Ser FSLASH Thr g + UDP-N-acetyl-D-galactosamine | lysosome | - | NAGA | -
Galactose-6-sulfate sulfatase, lysosomal | H2O + Keratan sulfate II (core 4-linked), degradation product 1 <-> H+ + Keratan sulfate II (core 4-linked), degradation product 2 + Sulfate | lysosome | - | CTSA and GLB1 and GALNS and NEU1 | -
Beta-galactosidase, lysosomal | 2 H2O + Keratan sulfate II (core 4-linked), degradation product 2 -> 2 D-Galactose + Keratan sulfate II (core 4-linked), degradation product 3 | lysosome | - | (CTSA and GLB1 and GALNS and NEU1) or (CTSA and GLB1) | -
N-acetylglucosamine-6-sulfatase, lysosomal | H2O + Keratan sulfate II (core 4-linked), degradation product 3 <-> H+ + Keratan sulfate II (core 4-linked), degradation product 4 + Sulfate | lysosome | - | GNS | -
Beta-N-acetylhexosaminidase, lysosomal | 2 H2O + Keratan sulfate II (core 4-linked), degradation product 4 -> 2 N-Acetyl-D-glucosamine + Keratan sulfate II (core 2-linked), degradation product 5 | lysosome | - | (HEXA and HEXB) or HEXA or HEXB | -
Beta-galactosidase, lysosomal | H2O + Keratan sulfate II (core 2-linked), degradation product 5 -> D-Galactose + Keratan sulfate II (core 2-linked), degradation product 6 | lysosome | - | (CTSA and GLB1 and GALNS and NEU1) or (CTSA and GLB1) | -
Beta-N-acetylhexosaminidase A, lysosomal | 2 H2O + Keratan sulfate II (core 2-linked), degradation product 6 -> N-Acetyl-D-glucosamine + H+ + Keratan sulfate II (core 2-linked), degradation product 8 + Sulfate | lysosome | - | HEXA or (HEXA and HEXB) | -
N-acetylglucosamine-6-sulfatase, lysosomal | H2O + Keratan sulfate I, degradation product 9 <-> H+ + Keratan sulfate I, degradation product 10 + Sulfate | lysosome | - | GNS | -
Beta-N-acetylhexosaminidase, lysosomal | H2O + Keratan sulfate I, degradation product 10 -> N-Acetyl-D-glucosamine + Keratan sulfate I, degradation product 11 | lysosome | - | HEXA or (HEXA and HEXB) | -
N-acetylglucosamine-6-sulfatase, lysosomal | H2O + Keratan sulfate I, degradation product 12 <-> H+ + Keratan sulfate I, degradation product 13 + Sulfate | lysosome | - | GNS | -
Beta-N-acetylhexosaminidase, lysosomal | H2O + Keratan sulfate I, degradation product 13 -> N-Acetyl-D-glucosamine + Keratan sulfate I, degradation product 14 | lysosome | - | HEXA or HEXB or (HEXA and HEXB) | -
N-acetylglucosamine-6-sulfatase, lysosomal | H2O + Keratan sulfate I, degradation product 27 <-> H+ + Keratan sulfate I, degradation product 28 + Sulfate | lysosome | - | GNS | -
Beta-N-acetylhexosaminidase, lysosomal | H2O + Keratan sulfate I, degradation product 28 -> N-Acetyl-D-glucosamine + Keratan sulfate I, degradation product 29 | lysosome | - | HEXA or HEXB or (HEXA and HEXB) | -
N-acetylglucosamine-6-sulfatase, lysosomal | H2O + Keratan sulfate I, degradation product 30 <-> H+ + Keratan sulfate I, degradation product 31 + Sulfate | lysosome | - | GNS | -
Beta-N-acetylhexosaminidase, lysosomal | H2O + Keratan sulfate I, degradation product 31 -> N-Acetyl-D-glucosamine + Keratan sulfate I, degradation product 32 | lysosome | - | HEXA or (HEXA and HEXB) | -
N-acetylglucosamine-6-sulfatase, lysosomal | H2O + Keratan sulfate I, degradation product 33 <-> H+ + Keratan sulfate I, degradation product 34 + Sulfate | lysosome | - | GNS | -
Beta-N-acetylhexosaminidase, lysosomal | H2O + Keratan sulfate I, degradation product 34 -> N-Acetyl-D-glucosamine + Keratan sulfate I, degradation product 35 | lysosome | - | (HEXA and HEXB) or HEXA or HEXB | -
Galactose-6-sulfate sulfatase, lysosomal | H2O + Keratan sulfate II (core 2-linked), degradation product 1 <-> H+ + Keratan sulfate II (core 2-linked), degradation product 2 + Sulfate | lysosome | - | CTSA and GLB1 and GALNS and NEU1 | -
Beta-galactosidase, lysosomal | 2 H2O + Keratan sulfate II (core 2-linked), degradation product 2 -> 2 D-Galactose + Keratan sulfate II (core 2-linked), degradation product 3 | lysosome | - | (CTSA and GLB1 and GALNS and NEU1) or (CTSA and GLB1) | -
Beta-N-acetylhexosaminidase A, lysosomal | 2 H2O + Keratan sulfate II (core 2-linked), degradation product 3 -> N-Acetyl-D-glucosamine + H+ + Keratan sulfate II (core 2-linked), degradation product 5 + Sulfate | lysosome | - | HEXA or (HEXA and HEXB) | -
N-acetylglucosamine-6-sulfatase, lysosomal | H2O + Keratan sulfate II (core 2-linked), degradation product 3 <-> H+ + Keratan sulfate II (core 2-linked), degradation product 4 + Sulfate | lysosome | - | GNS | -
Beta-N-acetylhexosaminidase, lysosomal | H2O + Keratan sulfate II (core 2-linked), degradation product 4 -> N-Acetyl-D-glucosamine + Keratan sulfate II (core 2-linked), degradation product 5 | lysosome | - | (HEXA and HEXB) or HEXA or HEXB | -
Beta-N-acetylhexosaminidase A, lysosomal | 3 H2O + Keratan sulfate II (core 4-linked), degradation product 3 -> 2 N-Acetyl-D-glucosamine + H+ + Keratan sulfate II (core 2-linked), degradation product 5 + Sulfate | lysosome | - | HEXA or (HEXA and HEXB) | -
Beta-N-acetylhexosaminidase A, lysosomal | 2 H2O + Keratan sulfate I, degradation product 36 -> N-Acetyl-D-glucosamine + H+ + Keratan sulfate I, degradation product 38 + Sulfate | lysosome | - | HEXA or (HEXA and HEXB) | -
Beta-N-acetylhexosaminidase A, lysosomal | 2 H2O + Keratan sulfate I, degradation product 21 -> N-Acetyl-D-glucosamine + H+ + Keratan sulfate I, degradation product 23 + Sulfate | lysosome | - | HEXA or (HEXA and HEXB) | -
Sialidase, lysosomal | H2O + Keratan sulfate II (core 4-linked) -> N-Acetylneuraminate + Keratan sulfate II (core 4-linked), degradation product 1 | lysosome | - | CTSA and GLB1 and GALNS and NEU1 | -
Alpha-fucosidase, extracellular | H2O + Keratan sulfate I -> L-Fucose + Keratan sulfate I, degradation product 1 | extracellular space | - | FUCA2 | -
Sialidase, lysosomal | H2O + Keratan sulfate II (core 2-linked) -> N-Acetylneuraminate + Keratan sulfate II (core 2-linked), degradation product 1 | lysosome | - | CTSA and GLB1 and GALNS and NEU1 | -

Subsystem: Keratan sulfate degradation